Zinc transporter zitB (zitB, b0752, UniProt P75757)

Organism: Escherichia coli K-12 MG1655
Location: Cell inner membrane; Multi-pass membrane protein
General function: Involved in cation transmembrane transporter activity
Specific function: Involved in zinc efflux across the cytoplasmic membrane, thus reducing zinc accumulation in the cytoplasm and rendering bacteria more resistant to zinc. It may contribute to zinc homeostasis at low concentrations of zinc, whereas zntA is required for growth at more toxic concentrations

Metabolites:
Cadmium; Hydrogen ion; Manganese; Nickel; Zinc

Gene Ontology:
Component: cell part; membrane
Function: cation transmembrane transporter activity; ion transmembrane transporter activity; substrate-specific transmembrane transporter activity; transmembrane transporter activity; transporter activity
Process: cation transport; establishment of localization; ion transport; transmembrane transport; transport

References:
PMID 9278503, PMID 15919996, PMID 11443104, PMID 16738553, PMID 8905232